Biotin biosynthesis in Clostridioides difficile (strain 630) (Peptoclostridium difficile)

Class: Cofactor biosynthesis

Sub-pathway: biotin from 7,8-diaminononanoate
Step 2 of 2: Biotin synthase, gene bioB (CD630_02970), UniProt Q18D35, EC 2.8.1.6
  (4R,5S)-dethiobiotin + (sulfur carrier)-SH + 2 reduced [2Fe-2S]-[ferredoxin] + 2 S-adenosyl-L-methionine = (sulfur carrier)-H + biotin + 2 5'-deoxyadenosine + 2 L-methionine + 2 oxidized [2Fe-2S]-[ferredoxin] [RHEA:22060]
  Cofactors: [4Fe-4S] cluster, [2Fe-2S] cluster
  Evidence for the pathway: by sequence model
